PSD (pleckstrin and Sec7 domain containing)
Signalling relations curated in SPIKE. Organism: Homo sapiens.

Interacts with: GMFG (IP) [PMID 16169070]; HEXD (Y2H) [PMID 16169070, 17145710]; HUS1 (Y2H) [PMID 17145710]; RAB40C (IP) [PMID 16169070]; GLRA2 (IP) [PMID 16169070]; GNB5 (IP) [PMID 16169070]